Important pathways affected by long-term 1-MCP treatment
Metabolomic and Transcriptomic Profiling Provide Novel Insights into Fruit Ripening and Ripening Disorder Caused by 1-MCP Treatments in Papaya. Senlin Zheng, et al. Int J Mol Sci. 2021 Jan;22(2):916. PMC7831311, F7

Important pathways affected by long-term 1-MCP treatment. (A) Energic supply pathways for certain important DAMs and DEGs under long-term 1-MCP treatment; (B) biosynthetic pathway of phenylpropanoids. Red and green represent increased and decreased metabolites and transcripts, respectively.

Candidate Homo sapiens genes, from OCR of the figure and alias matching: ACO2, CS, ACLY, DLD, MDH1, HLA-DRB1, CAD, COMT
